delta8,14 -Sterol (cpd08347) in ModelSEED biochemistry

formula C29H46O, charge 0, mass 410.0; SMILES C=C(CC[C@@H](C)[C@H]1CC=C2C3=C(CC[C@@]21C)[C@@]1(C)CC[C@H](O)[C@@H](C)[C@@H]1CC3)C(C)C; InChIKey HLAWVOWADPNAGN-BAHZUFOISA-N

Synonyms: 4alpha-Methyl-5alpha-ergosta-8,14,24(28)-trien-3beta-ol; 4alpha-methyl-5alpha-ergosta-8,14,24(241)-trien-3beta-ol; 4alpha-methyl-5alpha-ergosta-8,14,24(28)-trien-3beta-ol; delta8,14-sterol

KEGG C11508; MetaCyc ALPHA-METHYL-5-ALPHA-ERGOSTA; ChEBI 30109; BiGG mergtrol

Formed in:
- 3 NADPH + 3 O2 + 2 H+ + Obtusifoliol => 4 H2O + 3 NADP + Formate + delta8,14 -Sterol (rxn03996, EC 1.14.13.70)
- 3 NADPH + 3 O2 + Obtusifoliol => 3 NADP + Formate + delta8,14 -Sterol (rxn30557, EC 1.14.13.70-)
- 2 NADPH + 3 O2 + 2 Obtusifoliol => 2 H2O + 2 NADP + 2 Formate + 4 H+ + 2 delta8,14 -Sterol (rxn31478)
- 3 O2 + Obtusifoliol + 3 Reduced flavin <=> 4 H2O + Formate + 4 H+ + delta8,14 -Sterol + 3 Flavin (rxn42444)
- O2 + Reduced flavin + 30-oxoobtusifoliol <=> H2O + Formate + 2 H+ + delta8,14 -Sterol + Flavin (rxn43249)
- 3 O2 + obtusifoliol + 3 reduced [NADPH--hemoprotein reductase] <=> 4 H2O + Formate + 4 H+ + delta8,14 -Sterol + 3 oxidized [NADPH--hemoprotein reductase] (rxn48939)
- 3 O2 + 5 H+ + obtusifoliol + 6 reduced [2Fe-2S]-[ferredoxin] <=> 4 H2O + Formate + delta8,14 -Sterol + 6 oxidized [2Fe-2S]-[ferredoxin] (rxn54152)
Consumed in:
- NADPH + H+ + delta8,14 -Sterol <=> NADP + 4alpha-Methylfecosterol (rxn07314, EC 1.3.1.70)
- 2 NADPH + delta8,14 -Sterol => 2 NADP + 4alpha-Methylfecosterol (rxn30821)